EC 2.1.1.276: gibberellin A4 carboxyl methyltransferase

Reaction catalysed:
- gibberellin A4 + S-adenosyl-L-methionine = O-methyl gibberellin A4 + S-adenosyl-L-homocysteine
Other names: gibberellin A4 O-methyltransferase
Comments:
- The enzyme also methylates gibberellins A34 (80%), A9 (60%), and A3 (45%) with significant activity.
Class: Transferases (EC 2.-.-.-) > Transferring one-carbon groups (EC 2.1.-.-) > Methyltransferases (EC 2.1.1.-)
Rhea reactions: gibberellin A4 + S-adenosyl-L-methionine = O-methyl gibberellin A4 + S-adenosyl-L-homocysteine (RHEA:36107); gibberellin A3 + S-adenosyl-L-methionine = O-methyl gibberellin A3 + S-adenosyl-L-homocysteine (RHEA:36115); gibberellin A9 + S-adenosyl-L-methionine = O-methyl gibberellin A9 + S-adenosyl-L-homocysteine (RHEA:36119); gibberellin A34 + S-adenosyl-L-methionine = O-methyl gibberellin A34 + S-adenosyl-L-homocysteine (RHEA:36127)
Cofactors recorded on its proteins: Mg(2+) (1)

Swiss-Prot proteins (1 in 1 organisms):
- Arabidopsis thaliana (Mouse-ear cress): GAMT2 (Q5XF78)
